octadecanoate (Homo sapiens): relations recorded in Recon X
The pairs below are inferred automatically from reactions and complexes. Any citations are for those, not for the pair itself.

octadecanoate is produced from stearoyl-CoA(4-) [PMID 9153233, 10092594, 10578051, 16103133, 16940157].
octadecanoate is used to produce adenosine 5'-monophosphate; stearoyl-CoA(4-) [PMID 9153233, 10092594, 10578051, 16103133, 16940157].
octadecanoate reacts with coenzyme A(4-) [PMID 9153233, 10092594, 10578051, 16103133, 16940157]; holo-[acyl-carrier protein] [PMID 9159116].